RRM1: pathway-derived functional interactions
Reactome functional interaction network. Organism: Homo sapiens.

RRM1 acts on [catalysis] GLRX, TXN.
RRM1 is acted on by [expression control] YY1.
RRM1 is functionally linked, without direction, to [same complex] RRM2, RRM2B.